adhR regulon
Bacillus subtilis 168, SubtiWiki

transcriptional activator (MerR family)

Regulator gene: transcriptional regulator regulated by thiol-alkylation
Function: regulation of the protective response to formaldehyde and methylglyoxal
Locus: BSU_27000

Activated targets (2):
- yraA (BSU_27020), glyoxalase III-like enzyme
Operon adhA-yraA
  - adhA (BSU_27010), thiol-dependent aldehyde dehydrogenase, reduction of aldehydes
